Organism: Mesocricetus auratus (Golden hamster)

Member: 11-beta-hydroxysteroid dehydrogenase 1, gene HSD11B1, UniProt Q6R0J2, EC 1.1.1.146, 1.1.1.201
  an 11beta-hydroxysteroid + NADP(+) <=> an 11-oxosteroid + NADPH + H(+) [RHEA:11388] PMID:14973125, PMID:9632680
  corticosterone + NADP(+) <=> 11-dehydrocorticosterone + NADPH + H(+) [RHEA:42200] PMID:14973125, PMID:9632680
  a 7-oxosteroid + NADPH + H(+) => a 7beta-hydroxysteroid + NADP(+) [RHEA:20233]
  7-oxocholesterol + NADPH + H(+) => 7beta-hydroxycholesterol + NADP(+) [RHEA:68656] PMID:14973125
  7-oxocholesterol + NADPH + H(+) <=> 7alpha-hydroxycholesterol + NADP(+) [RHEA:68740] PMID:14973125, PMID:9632680
  7-oxolithocholate + NADPH + H(+) => chenodeoxycholate + NADP(+) [RHEA:53820]
  7-oxolithocholate + NADPH + H(+) => ursodeoxycholate + NADP(+) [RHEA:47540]
  7-oxoglycolithocholate + NADPH + H(+) => glycochenodeoxycholate + NADP(+) [RHEA:65056]
  7-oxotaurolithocholate + NADPH + H(+) => taurochenodeoxycholate + NADP(+) [RHEA:65060]
  7-oxotaurolithocholate + NADPH + H(+) => tauroursodeoxycholate + NADP(+) [RHEA:68980]
  7-oxoglycolithocholate + NADPH + H(+) => glycoursodeoxycholate + NADP(+) [RHEA:68976]
  7-oxopregnenolone + NADPH + H(+) => 7beta-hydroxypregnenolone + NADP(+) [RHEA:69436]
  3beta,7alpha-dihydroxyandrost-5-en-17-one + NADP(+) => 3beta-hydroxy-5-androstene-7,17-dione + NADPH + H(+) [RHEA:69440]
  3beta-hydroxy-5-androstene-7,17-dione + NADPH + H(+) => 3beta,7beta-dihydroxyandrost-5-en-17-one + NADP(+) [RHEA:69452]
  3beta-hydroxy-5alpha-androstane-7,17-dione + NADPH + H(+) => 3beta,7beta-dihydroxy-5alpha-androstan-17-one + NADP(+) [RHEA:69456]
  11beta-hydroxyandrost-4-ene-3,17-dione + NADP(+) <=> androst-4-ene-3,11,17-trione + NADPH + H(+) [RHEA:86411]
  11beta,17beta-dihydroxyandrost-4-ene-3-one + NADP(+) <=> 17beta-hydroxyandrost-4-ene-3,11-dione + NADPH + H(+) [RHEA:86451]
  Location: Endoplasmic reticulum membrane; Single-pass type II membrane protein
  Evidence for the pathway: curator inference
Member: 3 beta-hydroxysteroid dehydrogenase/Delta 5-->4-isomerase type 1, gene HSD3B1, UniProt Q60555, EC 1.1.1.145, 1.1.1.270, 1.1.1.210, 5.3.3.1
  a 3beta-hydroxy-Delta(5)-steroid + NAD(+) = a 3-oxo-Delta(5)-steroid + NADH + H(+) [RHEA:24076]
  pregnenolone + NAD(+) = pregn-5-ene-3,20-dione + NADH + H(+) [RHEA:43924]
  3beta-hydroxyandrost-5-en-17-one + NAD(+) = androst-5-ene-3,17-dione + NADH + H(+) [RHEA:43932]
  androst-5-en-3beta,17beta-diol + NAD(+) = 17beta-hydroxy-androst-5-en-3-one + NADH + H(+) [RHEA:56932]
  a 3beta-hydroxysteroid + NADP(+) = a 3-oxosteroid + NADPH + H(+) [RHEA:34787]
  5alpha-androstane-3beta,17beta-diol + NADP(+) = 17beta-hydroxy-5alpha-androstan-3-one + NADPH + H(+) [RHEA:16297]
  3beta-hydroxy-5alpha-androstan-17-one + NADP(+) = 5alpha-androstan-3,17-dione + NADPH + H(+) [RHEA:56916]
  a 3-oxo-Delta(5)-steroid = a 3-oxo-Delta(4)-steroid [RHEA:14709]
  pregn-5-ene-3,20-dione = progesterone [RHEA:43928]
  androst-5-ene-3,17-dione = androst-4-ene-3,17-dione [RHEA:43936]
  17beta-hydroxy-androst-5-en-3-one = testosterone [RHEA:56936]
  5alpha-androstane-3beta,17beta-diol + NAD(+) = 17beta-hydroxy-5alpha-androstan-3-one + NADH + H(+) [RHEA:42184]
  Location: Endoplasmic reticulum membrane; Single-pass membrane protein. Mitochondrion membrane; Single-pass membrane protein
  Evidence for the pathway: by similarity
Member: NADPH-dependent 3-keto-steroid reductase HSD3B3, gene HSD3B3, UniProt O35296, EC 1.1.1.270, 1.1.1.210
  a 3beta-hydroxysteroid + NADP(+) = a 3-oxosteroid + NADPH + H(+) [RHEA:34787] PMID:8547173
  5alpha-androstane-3beta,17beta-diol + NADP(+) = 17beta-hydroxy-5alpha-androstan-3-one + NADPH + H(+) [RHEA:16297] PMID:8547173
  Location: Endoplasmic reticulum membrane; Single-pass membrane protein. Mitochondrion membrane; Single-pass membrane protein
  Function: Responsible for the reduction of the oxo group on the C-3 of 5alpha-androstane steroids. Catalyzes the conversion of dihydrotestosterone to its inactive form 5alpha-androstanediol, that does not bind androgen receptor/AR. Does not function as an isomerase.
  Evidence for the pathway: experimental (PMID:8547173)

Pathway: Steroid metabolism in Mesocricetus auratus (Golden hamster).
